Possible Homo sapiens genes, matched automatically to the figure's text: PRKACB, CREM, ATF2, CREB1, CREB5, PRKAR1A, FOS, PRKAR2B, CREB3L1, PRKACG, PRKACA, CREB3L3, PRKAR2A, CREB3L4, CREB3, CREB3L2, PRKAR1B, ATF1

Caption: Hypothesized interaction of D2receptors and NMDA receptors in the striatum. Inhibition of D2 receptors or stimulation with forskolin increases cAMP levels and activates the PKA–second messenger pathway. The second messenger pathway increases NMDA receptor function, e.g., via897Ser-NR1 phosphorylation, such that the NMDA receptor activates a signal transduction pathway that translocates to the nucleus and causes phosphorylation of the transcription factor CREB. Phosphorylation of CREB leads to an increase in mRNA synthesis of thec-fos and proenkephalin genes. Although CREB may be necessary for the transactivation of c-fosand the proenkephalin gene in the striatum, additional transcription factors may be involved and activated by the same signal transduction pathway. Inset, D2 receptor activity depresses PKA activity. Inhibition of D2 receptors with drugs such as haloperidol disinhibits PKA activity and leads to897Ser–NR1 phosphorylation. Activation of PKA with low levels of forskolin has a similar effect, whereas high levels of forskolin can mediate CREB phosphorylation in addition to NMDA receptor phosphorylation. Thus, high levels of forskolin can mediate gene expression independent of NMDA receptors ().
Paper: Intracellular Modulation of NMDA Receptor Function by Antipsychotic Drugs. Jean-Christophe Leveque, et al. J Neurosci. 2000 Jun 1;20(11):4011-4020. PMC4203343, F15
Pathway figure: Hypothesized interaction of D2receptors and NMDA receptors in the striatum
